Target: PTH1R
Organism: Homo sapiens
Identifier: Q03431
Protein name: Parathyroid hormone/parathyroid hormone-related peptide receptor

Regulation collected from pathway and interaction resources:
1. PTHLH (Parathyroid hormone-related protein) activates PTH1R [CellCall, CellChatDB, CellPhoneDB, CellTalkDB, Fantom5, Guide2Pharma, HINT, HPMR, HPRD, ICELLNET, IntAct, KEGG, Ramilowski2015, Reactome, SIGNOR, SPIKE, STRING, Wang, connectomeDB2020, iTALK, scConnect; PMID 29577935, 9108031, 2558877, 8702701, 19674967, 35932760, 36409914, 36482086, 37148874, 37587780, 15361064, 8683730, 16189514]
2. PTH (Parathyroid hormone) activates PTH1R [CellCall, CellChatDB, CellPhoneDB, CellTalkDB, Fantom5, HINT, HPMR, HPRD, ICELLNET, IntAct, KEGG, KEGG-MEDICUS, REACH, Ramilowski2015, Reactome, SIGNOR, STRING, Wang, connectomeDB2020, iTALK; PMID 129470489108031, 12947048, 9108031, 19674967, 35932760, 36482086, 37148874, 91, 29444827, 18981475]
3. PTH2 (Tuberoinfundibular peptide of 39 residues) inhibits (majority of sources) or activates PTH1R [CellChatDB, CellPhoneDB, CellTalkDB, EMBRACE, Fantom5, Guide2Pharma, KEGG, Ramilowski2015, Reactome, connectomeDB2020, iTALK, scConnect; PMID 10854439, 11159842, 11]
4. ADCYAP1 (Pituitary adenylate cyclase-activating polypeptide) acts on PTH1R [CellTalkDB, Reactome; PMID 32196115]
5. ADM (Pro-adrenomedullin) acts on PTH1R [CellTalkDB, Reactome; PMID 32196115]
6. ADM2 (Protein ADM2) acts on PTH1R [CellTalkDB, Reactome; PMID 32196115]
7. AVP (Vasopressin-neurophysin 2-copeptin) acts on PTH1R [CellTalkDB, Reactome; PMID 32196115]
8. CALCA (Calcitonin) acts on PTH1R [CellTalkDB, Reactome; PMID 32196115]
9. CALCA (Calcitonin gene-related peptide 1) acts on PTH1R [CellTalkDB, Reactome; PMID 32196115]
10. CALCB (Calcitonin gene-related peptide 2) acts on PTH1R [CellTalkDB, Reactome; PMID 32196115]
11. CGA (Glycoprotein hormones alpha chain) acts on PTH1R [CellTalkDB, Reactome; PMID 32196115]
12. CRH (Corticotropin-releasing hormone) acts on PTH1R [CellTalkDB, Reactome; PMID 32196115]
13. FSHB (Follitropin subunit beta) acts on PTH1R [CellTalkDB, Reactome; PMID 32196115]
14. GCG (Pro-glucagon) acts on PTH1R [CellTalkDB, Reactome; PMID 32196115]
15. GHRH (Somatoliberin) acts on PTH1R [CellTalkDB, Reactome; PMID 32196115]
16. GIP (Gastric inhibitory polypeptide) acts on PTH1R [CellTalkDB, Reactome; PMID 32196115]
17. IAPP (Islet amyloid polypeptide) acts on PTH1R [CellTalkDB, Reactome; PMID 32196115]
18. IGF1R (Insulin-like growth factor 1 receptor) acts on PTH1R [PhosphoSite, REACH, RLIMS-P, Sparser; PMID 29507819]
19. INSL3 (Insulin-like 3) acts on PTH1R [CellTalkDB, Reactome; PMID 32196115]
20. LHB (Lutropin subunit beta) acts on PTH1R [CellTalkDB, Reactome; PMID 32196115]
21. NHERF1 (Na(+)/H(+) exchange regulatory cofactor NHE-RF1) inhibits PTH1R [HPRD, Lit-BM-17, Wang; PMID 12075354]
22. NPS (Neuropeptide S) acts on PTH1R [CellTalkDB, Reactome; PMID 32196115]
23. POMC (Pro-opiomelanocortin) acts on PTH1R [CellTalkDB, Reactome; PMID 32196115]
24. RLN2 (Prorelaxin H2) acts on PTH1R [CellTalkDB, Reactome; PMID 32196115]
25. RLN3 (Relaxin-3) acts on PTH1R [CellTalkDB, Reactome; PMID 32196115]
26. SCT (Secretin) acts on PTH1R [CellTalkDB, Reactome; PMID 32196115]
27. TSHB (Thyrotropin subunit beta) acts on PTH1R [CellTalkDB, Reactome; PMID 32196115]
28. VIP (VIP peptides) acts on PTH1R [CellTalkDB, Reactome; PMID 32196115]
29. Signalling regulators without a cited paper, each inhibits PTH1R: ADCY1 [Wang]
30. Signalling regulators without a cited paper, each activates PTH1R: CCNDBP1, HIF1AN, PDXP, PLP1 [KEGG]
31. MAZ (Myc-associated zinc finger protein) induces transcription of PTH1R [ExTRI, ORegAnno, PAZAR, DoRothEA confidence D; PMID 11116210, 14765995]
32. MEF2C (Myocyte-specific enhancer factor 2C) induces transcription of PTH1R [Pavlidis2021; PMID 21652706]
33. Small molecules without a cited paper, each acts on PTH1R: 5743 [CancerDrugsDB]
34. Phosphorylation at Tyr494 by IGF1R [PhosphoSite, REACH, RLIMS-P, Sparser; PMID 29507819]
35. Binding partners, no direction known: GNB1 [HINT, HPRD; PMID 37148874, 37524305, 16099817]; NHERF2 [HPRD, Lit-BM-17; PMID 12075354]; YWHAH [HPRD, SPIKE; PMID 12595070]

Intercellular roles and location: cell surface, extracellular, intracellular, plasma membrane, plasma membrane transmembrane, receptor, transmembrane